Curated chemical-gene interactions, Comparative Toxicogenomics Database
Organism: Rattus norvegicus

The compound results in decreased expression of protein:
- Alb, Capg, Cfl1, Dctn2, Dpysl2, Ech1, Stmn1, Tuba1c, Tubb5, Usp5, Vim (PMID 24239914)

The compound results in increased expression of protein:
- Atp6v1a, Stip1 (PMID 24239914)

The compound binds to protein:
- Ahr (PMID 11783655)

The compound results in increased expression of:
- Cyp1a2 (PMID 18774282)

The compound affects the expression of protein:
- Hnrnpk (PMID 24239914)

Interactions in context:
- the compound analog binds to and results in decreased activity of AHR protein (PMID 16601080)
- the compound analog binds to and results in increased activity of AHR protein (PMID 16601080)
- the compound binds to and results in decreased activity of AHR protein (PMID 15456928)
- the compound inhibits the reaction [Tetrachlorodibenzodioxin binds to and results in increased activity of AHR protein] (PMID 15456928)
- [the compound co-treated with hexabromocyclododecane] results in decreased expression of CAT protein (PMID 26607716)
- [the compound co-treated with hexabromocyclododecane] results in decreased expression of CYP17A1 mRNA (PMID 26607716)
- the compound inhibits the reaction [Tetrachlorodibenzodioxin results in increased activity of CYP1A1 protein] (PMID 15456928)
- [the compound co-treated with hexabromocyclododecane] results in decreased expression of INSL3 mRNA (PMID 26607716)

Effects on cell and tissue processes:
- [pentabromodiphenyl ether co-treated with decabromobiphenyl ether co-treated with the compound] affects alkaline phosphatase activity, in Serum (PMID 27286044)
- [the compound co-treated with hexabromocyclododecane] results in increased antral ovarian follicle growth, in Ovary, Granulosa Cells (PMID 26607716)
- [the compound co-treated with hexabromocyclododecane] results in increased antral ovarian follicle growth, in Ovary, Theca Cells (PMID 26607716)
- [pentabromodiphenyl ether co-treated with decabromobiphenyl ether co-treated with the compound] results in decreased ossification, in Cervical Vertebrae (PMID 27286044)
- [the compound co-treated with hexabromocyclododecane] results in increased testosterone biosynthetic process, in Serum (PMID 26607716)
- [pentabromodiphenyl ether co-treated with decabromobiphenyl ether co-treated with the compound] results in decreased urate biosynthetic process, in Serum (PMID 27286044)

Compound: Halogenated Diphenyl Ethers (MeSH D055768)
